MNXR122600: RXN-9046.c

Reaction: 8-hydroxy-(+)-delta-cadinene (MNXM10444) = desoxyhemigossypol (MNXM8535)
Not balanced or not checked.
Compounds:
- 8-hydroxy-(+)-delta-cadinene (MNXM10444; metacycM:CPD-9523), C15H24O, charge 0, SMILES CC1=C[C@@H]2C(=C(C)CC[C@H]2C(C)C)C(O)C1
- desoxyhemigossypol (MNXM8535; metacycM:CPD-9524), C15H16O3, charge 0, SMILES CC1=CC2=C3C(=C1)C(C(C)C)=C(O)C(O)=C3CO2

The same reaction in each source database:
- MetaCyc RXN-9046: 8-hydroxy-(+)-delta-cadinene => desoxyhemigossypol
- ModelSEED rxn25324 (RXN-9046.c): 8-hydroxy-(+)-delta-cadinene = desoxyhemigossypol
